Biosynthesis of bagremycin A, bagremycin B, bagremycin C, bagremycin E and 5 more in Streptomyces lunaelactis

Organism: Streptomyces lunaelactis (NCBI taxon 1535768)
Biosynthetic class: other
Locus: MG708299.1
Annotation: completeness unknown, quality questionable, entry retired (Duplicate of BGC0001592).

Compounds
- bagremycin A: bioactivity: antibacterial, antifungal, cytotoxic
- bagremycin B: bioactivity: antibacterial, antifungal, cytotoxic
- bagremycin C: bioactivity: antibacterial, antifungal, cytotoxic
- bagremycin E: bioactivity: antibacterial, antifungal, cytotoxic
- bagremycin F: bioactivity: antibacterial, antifungal, cytotoxic
- bagremycin G: bioactivity: antibacterial, antifungal, cytotoxic
- ferroverdin A: bioactivity: antibacterial, antifungal, cytotoxic
- ferroverdin B: bioactivity: antibacterial, antifungal, cytotoxic
- ferroverdin C: bioactivity: antibacterial, antifungal, cytotoxic

Genes, in cluster order
- AVI10265.1 (361 aa, - strand): putative prephenate dehydrogenase
- fevL (AVI10266.1; 493 aa, - strand): decarboxylase
- fevK (AVI10267.1; 215 aa, - strand): decarboxylase
- fevM (AVI10268.1; 165 aa, + strand): putative transcriptional regulator, MarR family. predicted role: regulatory
- fevA1 (AVI10269.1; 454 aa, + strand): putative FAD-dependent oxygenase. predicted role: biosynthetic, additional
- fevB (AVI10270.1; 453 aa, + strand): putative bagremycin transporter. predicted role: transport
- fevR (AVI10271.1; 130 aa, - strand): truncated SARP-family transcriptional activator. predicted role: regulatory
- fevF (AVI10272.1; 307 aa, - strand): o-aminophenol oxidase
- fevE (AVI10273.1; 125 aa, - strand): copper chaperon. predicted role: biosynthetic; domains melC
- fevA2 (AVI10274.1; 458 aa, - strand): putative FAD-dependent oxygenase. predicted role: biosynthetic, additional
- fevY (AVI10275.1; 344 aa, - strand): putative phospho-2-dehydro-3-deoxyheptonate aldolase
- fevW (AVI10276.1; 442 aa, - strand): bagremycin synthetase. predicted role: biosynthetic, additional; amp-binding domain accepting 3-amino-4-hydroxybenzoic acid, 4-hydroxy-3-nitrobenzoic acid (Structure-based inference; Homology); domain order AMP-binding
- fevV (AVI10277.1; 529 aa, - strand): tyrosine ammonia-lyase
- fevI (AVI10278.1; 257 aa, + strand): DhnA-type aldolase
- fevH (AVI10279.1; 368 aa, + strand): 3,4-AHBA synthase
- fevO (AVI10280.1; 111 aa, + strand): hypothetical protein
- fevT (AVI10281.1; 367 aa, + strand): putative LuxR-family transcriptional regulator. predicted role: regulatory

References: PMID 31409675

See also: BGC0001592